8:2 FTOH: biotransformation pathway (enviPath, enviPath-PFAS-2025)

Transformation steps:
1. 8:2 FTOH (C(CO)C(C(C(C(C(C(C(C(F)(F)F)(F)F)(F)F)(F)F)(F)F)(F)F)(F)F)(F)F) => C(C=O)C(C(C(C(C(C(C(C(F)(F)F)(F)F)(F)F)(F)F)(F)F)(F)F)(F)F)(F)F
2. C(C=O)C(C(C(C(C(C(C(C(F)(F)F)(F)F)(F)F)(F)F)(F)F)(F)F)(F)F)(F)F => C(C(=O)O)C(C(C(C(C(C(C(C(F)(F)F)(F)F)(F)F)(F)F)(F)F)(F)F)(F)F)(F)F
3. C(C(=O)O)C(C(C(C(C(C(C(C(F)(F)F)(F)F)(F)F)(F)F)(F)F)(F)F)(F)F)(F)F => C(=C(\C(C(C(C(C(C(C(F)(F)F)(F)F)(F)F)(F)F)(F)F)(F)F)(F)F)/F)/C(=O)O
4. C(=C(\C(C(C(C(C(C(C(F)(F)F)(F)F)(F)F)(F)F)(F)F)(F)F)(F)F)/F)/C(=O)O => C(=C\C(C(C(C(C(C(C(F)(F)F)(F)F)(F)F)(F)F)(F)F)(F)F)(F)F)/C(=O)O
5. C(=C(\C(C(C(C(C(C(C(F)(F)F)(F)F)(F)F)(F)F)(F)F)(F)F)(F)F)/F)/C(=O)O => CC(C(C(C(C(C(C(C(F)(F)F)(F)F)(F)F)(F)F)(F)F)(F)F)(F)F)O
6. C(=C\C(C(C(C(C(C(C(F)(F)F)(F)F)(F)F)(F)F)(F)F)(F)F)(F)F)/C(=O)O => C(C(C(C(C(C(C(C(C(F)(F)F)(F)F)(F)F)(F)F)(F)F)(F)F)(F)F)O)C(=O)O
7. C(=C\C(C(C(C(C(C(C(F)(F)F)(F)F)(F)F)(F)F)(F)F)(F)F)(F)F)/C(=O)O => C(=O)(C(C(C(C(C(C(F)(F)F)(F)F)(F)F)(F)F)(F)F)(F)F)O
8. C(=C\C(C(C(C(C(C(C(F)(F)F)(F)F)(F)F)(F)F)(F)F)(F)F)(F)F)/C(=O)O => C(CC(C(C(C(C(C(C(F)(F)F)(F)F)(F)F)(F)F)(F)F)(F)F)(F)F)C(=O)O
9. C(=C\C(C(C(C(C(C(C(F)(F)F)(F)F)(F)F)(F)F)(F)F)(F)F)(F)F)/C(=O)O => PFHxA (C(=O)(C(C(C(C(C(F)(F)F)(F)F)(F)F)(F)F)(F)F)O)
10. C(=C\C(C(C(C(C(C(C(F)(F)F)(F)F)(F)F)(F)F)(F)F)(F)F)(F)F)/C(=O)O => C(=O)(C(C(C(C(F)(F)F)(F)F)(F)F)(F)F)O
11. CC(C(C(C(C(C(C(C(F)(F)F)(F)F)(F)F)(F)F)(F)F)(F)F)(F)F)O => PFOA (C(=O)(C(C(C(C(C(C(C(F)(F)F)(F)F)(F)F)(F)F)(F)F)(F)F)(F)F)O)
12. CC(C(C(C(C(C(C(C(F)(F)F)(F)F)(F)F)(F)F)(F)F)(F)F)(F)F)O => CC(=O)C(C(C(C(C(C(C(F)(F)F)(F)F)(F)F)(F)F)(F)F)(F)F)(F)F
13. CC(=O)C(C(C(C(C(C(C(F)(F)F)(F)F)(F)F)(F)F)(F)F)(F)F)(F)F => CC(C(C(C(C(C(C(C(F)(F)F)(F)F)(F)F)(F)F)(F)F)(F)F)(F)F)O
14. CC(=O)C(C(C(C(C(C(C(F)(F)F)(F)F)(F)F)(F)F)(F)F)(F)F)(F)F => CC(=O)C(C(C(C(C(C(C(F)(F)F)(F)F)(F)F)(F)F)(F)F)(F)F)F
15. CC(=O)C(C(C(C(C(C(C(F)(F)F)(F)F)(F)F)(F)F)(F)F)(F)F)F => C(C(=O)O)(C(C(C(C(C(C(F)(F)F)(F)F)(F)F)(F)F)(F)F)(F)F)F